ATG9A (Homo sapiens): relations recorded in Comparative Toxicogenomics Database
Pathway Commons computed the links between genes from records about chemicals. Many just mean that two genes share a chemical or a treatment in the cited papers.

ATG9A has its expression controlled by TP53 [PMID 19946333].
ATG9A is affected by FR900359 [PMID 37730182]; Selenium [PMID 19244175]; all-trans-retinoic acid [PMID 33167477]; benzo[a]pyrene [PMID 33278487]; bisphenol A [PMID 30248606, 36232920, 38074096]; caffeine [PMID 35688186]; cisplatin [PMID 30871063]; coumarin [PMID 35688186]; dioxygen [PMID 23880069]; ethanol [PMID 20621659]; ivermectin [PMID 32959892]; ozone [PMID 35430440]; perfluorooctanoic acid [PMID 26879310]; ribonucleotide; urethane [PMID 28818685]; valproic acid [PMID 29154799].
ATG9A is in a complex with HIF1A.